Curated chemical-gene interactions, Comparative Toxicogenomics Database
Organism: Rattus norvegicus

The compound results in increased expression of mRNA:
- Jund (PMID 28263823)

Effects on cell and tissue processes:
- [the compound co-treated with terbutylazine co-treated with bitertanol co-treated with cypermethrin co-treated with Malathion] inhibits the reaction [Triiodothyronine results in increased cell population proliferation], in Pituitary Gland, Cell Line, Tumor (PMID 25684042)
- [the compound co-treated with terbutylazine co-treated with bitertanol co-treated with cypermethrin co-treated with Malathion] results in increased cell population proliferation, in Pituitary Gland, Cell Line, Tumor (PMID 25684042)
- [the compound co-treated with terbutylazine co-treated with cypermethrin co-treated with Malathion] promotes the reaction [Triiodothyronine results in increased cell population proliferation], in Pituitary Gland, Cell Line, Tumor (PMID 25684042)
- [the compound co-treated with terbutylazine co-treated with cypermethrin co-treated with Malathion] results in increased cell population proliferation, in Pituitary Gland, Cell Line, Tumor (PMID 25684042)
- the compound inhibits the reaction [Triiodothyronine results in increased cell population proliferation], in Pituitary Gland, Cell Line, Tumor (PMID 25684042)
- the compound results in increased cell population proliferation, in Pituitary Gland, Cell Line, Tumor (PMID 25684042)
- the compound results in decreased neural tube closure, in Embryo, Mammalian (PMID 28263823)
- the compound results in decreased optic cup morphogenesis involved in camera-type eye development, in Embryo, Mammalian (PMID 28263823)
- the compound results in decreased pharyngeal system development, in Embryo, Mammalian (PMID 28263823)

Compound: prothioconazole (MeSH C550005)
